MNXR103881: RE3342

Reaction: acetyl-CoA + 3-oxo-10(S)-hydroxy-octadeca-6E,8E,12Z-trienoyl-CoA = 3,5-dioxo-12(S)-hydroxy-eicosa-8E,10E,14Z-trienoyl-CoA + CoA
Mass and charge balanced.

The same reaction in each source database:
- BiGG RE3342M (RE3342): Acetyl-CoA + 3-oxo-10(S)-hydroxy-octadeca-6E,8E,12Z-trienoyl-CoA = Coenzyme A + 3,5-dioxo-12(S)-hydroxy-eicosa-8E,10E,14Z-trienoyl-CoA
- BiGG RE3342X (RE3342): Acetyl-CoA + 3-oxo-10(S)-hydroxy-octadeca-6E,8E,12Z-trienoyl-CoA = Coenzyme A + 3,5-dioxo-12(S)-hydroxy-eicosa-8E,10E,14Z-trienoyl-CoA
